A KEGG ortholog group

Diseases
  SEMD with joint laxity type (H01494)

Functional classification
  KEGG Orthology (KO) > Brite Hierarchies > Protein families: genetic information processing > Membrane trafficking
  Membrane trafficking > Exocytosis > Tethering complex > Exocyst complex
  Membrane trafficking > Protein recycling > Rab GTPases and associated proteins > Rab11 associated proteins

The ortholog described above: exocyst complex component 6
KEGG ortholog K19985
Symbol: EXOC6, SEC15

Genes in model organisms
  Homo sapiens (human): EXOC6B, EXOC6
  Mus musculus (house mouse): Exoc6, Exoc6b
  Drosophila melanogaster (fruit fly): Sec15
  Caenorhabditis elegans (nematode): sec-15
  Saccharomyces cerevisiae (budding yeast): SEC15
  Arabidopsis thaliana (thale cress): SEC15A, SEC15B
  Rattus norvegicus (rat): Exoc6b, Exoc6
  Danio rerio (zebrafish): exoc6, exoc6b
  Schizosaccharomyces pombe (fission yeast): sec15
  Oryza sativa japonica (Japanese rice): 4326480, 4331721, 4348622

Cross-references
  TC: 1.F.2.1

References
  Guichard A et al. Anthrax toxins cooperatively inhibit endocytic recycling by the Rab11/Sec15 exocyst. Nature 467:854-8 (2010) doi:10.1038/nature09446
